Reaction: Dermatan sulfate <-> n 4-Deoxy-beta-D-gluc-4-enuronosyl-(1,3)-N-acetyl-D-galactosamine 4-sulfate (SABIO-RK)

Also curated for: Bacteroides thetaiotaomicron EC 4.2.2.21 chondroitin-sulfate-ABC exolyase (PMID 18227125); Bacteroides thetaiotaomicron EC 4.2.2.21 chondroitin-sulfate-ABC exolyase (PMID 18512954).